gamma-Aminobutyric Acid
Drosophila melanogaster, Comparative Toxicogenomics Database, MeSH D005680

Gamma-Aminobutyric Acid results in increased activity of protein:
- Rdl (PMID 24365472)

Gamma-Aminobutyric Acid results in increased activity of protein alternative form:
- Rdl (PMID 24365472)

Interactions in context:
- gamma-Aminobutyric Acid results in increased activity of [GRD protein binds to LCCH3 protein] (PMID 15148245)
- Picrotoxin inhibits the reaction [gamma-Aminobutyric Acid results in increased activity of [GRD protein binds to LCCH3 protein]] (PMID 15148245)
- 1-(4-ethynylphenyl)-4-propyl-2,6,7-trioxabicyclo(2.2.2)octane inhibits the reaction [gamma-Aminobutyric Acid results in increased activity of RDL protein] (PMID 9014156)
- 3,3-bis(trifluoromethyl)bicyclo(2.2.1)heptane-2,2-dicarbonitrile inhibits the reaction [gamma-Aminobutyric Acid results in increased activity of RDL protein] (PMID 9014156, 9257933)
- corianin inhibits the reaction [gamma-Aminobutyric Acid results in increased activity of RDL protein] (PMID 8982503)
- gamma-Aminobutyric Acid inhibits the reaction [1-(4-ethynylphenyl)-4-propyl-2,6,7-trioxabicyclo(2.2.2)octane binds to RDL protein] (PMID 7885191)
- Picrotoxin inhibits the reaction [gamma-Aminobutyric Acid results in increased activity of RDL protein] (PMID 9257933)
- tert-butylbicyclophosphorothionate inhibits the reaction [gamma-Aminobutyric Acid results in increased activity of RDL protein] (PMID 9014156)
- tutin inhibits the reaction [gamma-Aminobutyric Acid results in increased activity of RDL protein] (PMID 8982503)
